Pathway: dimethylallyl diphosphate biosynthesis
Organism: Thermoanaerobacter sp. (strain X514)

Class: Isoprenoid biosynthesis

Sub-pathway: dimethylallyl diphosphate from (2E)-4-hydroxy-3-methylbutenyl diphosphate
Step 1 of 1: 4-hydroxy-3-methylbut-2-enyl diphosphate reductase, gene ispH (Teth514_1606), UniProt B0K197, EC 1.17.7.4
  isopentenyl diphosphate + 2 oxidized [2Fe-2S]-[ferredoxin] + H2O = (2E)-4-hydroxy-3-methylbut-2-enyl diphosphate + 2 reduced [2Fe-2S]-[ferredoxin] + 2 H(+) [RHEA:24488]
  dimethylallyl diphosphate + 2 oxidized [2Fe-2S]-[ferredoxin] + H2O = (2E)-4-hydroxy-3-methylbut-2-enyl diphosphate + 2 reduced [2Fe-2S]-[ferredoxin] + 2 H(+) [RHEA:24825]
  Cofactors: [4Fe-4S] cluster
  Evidence for the pathway: by sequence model
